# RTG1 regulon

Organism: Saccharomyces cerevisiae S288c
Source: YEASTRACT+
Targets: 466 genes: 170 with DNA binding evidence, 313 with expression evidence, 17 with both
Sign: positive means that the factor raises the gene's expression

EMSA (direct evidence; Liu 1999, PMID 10490611). Strain PSY142. Condition: rho+ cells cultivated in YNB 5% glucose + 0.01% glutamate. Genes bound (1):
CIT1

EMSA (direct evidence; Chelstowska 1999, PMID 10509019). Strain S288c. Genes bound (1):
DLD3

Chip-on-chip (direct evidence; Harbison 2004, PMID 15343339). Strain S288c. Genes bound (31):
POP7, PEX32, HMRA2, ARF1, YDR042C, TVP23, YEL010W, PRP22, ENV11, UPF3, SLH1, YGR272C, LIN1, REC104, CAL4, NRS1, VPS63, YPT6, YSH1, YLR302C, STB4, ATP25, FPY1, TAF7, MTF1,
RLP7, DOM34, CSS3, NCA2, SGE1, YDR210C-D

Chip-on-chip (direct evidence; Harbison 2004, PMID 15343339). Strain S288c. Condition: SC medium; mid-log phase. Genes bound (6):
SPB1, TIM11, PEP7, FZF1, AFG2, MSO1

Chip-on-chip (direct evidence; Harbison 2004, PMID 15343339). Strain S288c. Condition: YPD medium; mid-log phase. Genes bound (6):
YCR018C-A, MAK32, AIM25, OSI1, DLT1, BRN1

Chip-on-chip (direct evidence; Workman 2006, PMID 16709784). Strain S288c. Genes bound (6):
MAG1, DDI1, OSI1, BRN1, LOH1, IRC18

ChIP (direct evidence; Ruiz-Roig 2012, PMID 22956768). Strain S288c. Condition: NaCl (osmotic stress). Genes bound (2):
CIT2, DLD3

ChIP-exo (direct evidence; Holland 2019, PMID 30976803). Strain CEN.PK 113-5D. Condition: Cells were cultivated in chemostats in nitrogen limited medium with a dilution rate of 0.1 h-1 at 30.C. Samples were collected after steady state was achieved for 48-60 h. Genes bound (1):
HXT1

RNA Pol II ChIP WT vs TF mutant (direct evidence; Romero 2019, PMID 31394264). Strain BY4741. Condition: At time zero, 100 microM BPS was added to cells exponentially growing in SC at 30.C. Genes positively regulated (4):
CIT2, DLD3, ACO1, IDH1

lacZ - wt vs mutant promoter sequence (direct evidence; Liao 1993, PMID 8422683). Strain S288c. Genes bound (1):
CIT2

EMSA (direct evidence; Jia 1997, PMID 9032238). Strain S288c. Condition: in vitro. Genes bound (1):
CIT2

EMSA (direct evidence; Menéndez 1998, PMID 9682484). Strain S288c. Condition: in vitro. Genes bound (1):
PYC1

Chip-on-chip (direct evidence; Lee 2002, PMID 12399584). Strain S288c. Condition: YPD medium; mid-log phase. Genes bound (52):
AIM3, RIF1, YCR018C-A, OCA4, ADH7, YDL177C, BRE1, RPC11, CSN9, DPP1, PRP3, RMD6, GLY1, YEL045C, ISD11, HMF1, RTR1, YPS5, SIP2, ERG26, ESP1, SLH1, DAP2, DDE1, CTR2,
CFD1, CAL4, RBH2, ISY1, YJR098C, AIM25, TOR2, SRX1, OSI1, UBP11, BAS1, YTA12, ATP25, EPO1, DLT1, MMT1, GYL1, PET111, YNL324W, SRP1, MYO4, YAR053W, BNA4, BRN1, LOH1,
IRC18, YNCK0010W

ChIP-exo (direct evidence; Holland 2019, PMID 30976803). Strain CEN.PK 113-5D. Condition: Cells were cultivated in chemostats in anaerobic glucose limited medium with a dilution rate of 0.1 h-1 at 30.C. Samples were collected after steady state was achieved for 48-60 h. Genes bound (49):
VID24, SND3, YPC1, COS111, SIT4, MTH1, HXT7, HXT6, HXT3, APT2, MIG3, GPP2, HXK1, HXK2, MIG2, ARI1, MIG1, IMA1, HXT4, HXT1, SUC2, IMA5, MRS3, PCK1, UBP11,
BAS1, SSA2, YLR108C, AHP1, YPS3, IFH1, UCC1, HXT2, GID8, GAT2, TDA1, YNL234W, AQR1, BOP3, PFK27, CIN5, STD1, ETT1, RPL3, PAC1, SKS1, QDR3, UBC4, CMC4

ChIP-exo (direct evidence; Holland 2019, PMID 30976803). Strain CEN.PK 113-5D. Condition: Cells were cultivated in chemostats in ethanol limited medium with a dilution rate of 0.1 h-1 at 30.C. Samples were collected after steady state was achieved for 48-60 h. Genes bound (74):
VID24, SND3, YPC1, COS111, AAG1, SIT4, MTH1, HXT7, HXT6, HXT3, APT2, PMP2, GTT3, MIG3, GPP2, HXK1, HXK2, MIG2, ARI1, MIG1, IMA1, HXT4, HXT1, SUC2, RPI1,
IMA5, OPT1, PEX2, MRS3, RSF2, HAP4, PCK1, UBP11, BAS1, TPO1, SSA2, YLR108C, AHP1, YPS3, IFH1, UCC1, ECM22, HXT2, SOK2, GID8, GAT2, NDE1, HAS1, TDA1, YNL234W,
DCP2, MLS1, SUN4, AQR1, BOP3, PHO91, GRE2, PFK27, CIN5, STD1, ETT1, RPL3, PAC1, CIR2, PDR12, SKS1, YBL029C-A, NTH2, QDR3, YRO2, TIP1, UBC4, IML2, CMC4

ChIP-exo (direct evidence; Holland 2019, PMID 30976803). Strain CEN.PK 113-5D. Condition: Cells were cultivated in chemostats in respiratory glucose limited medium with a dilution rate of 0.1 h-1 at 30.C. Samples were collected after steady state was achieved for 48-60 h. Genes bound (68):
VID24, SND3, YPC1, COS111, AAG1, MTH1, HXT7, HXT6, HXT3, APT2, PMP2, GTT3, MIG3, GPP2, HXK1, HXK2, MIG2, ARI1, MIG1, IMA1, MAL11, MAL12, HXT4, HXT1, SUC2,
IMA5, OPT1, PEX2, MRS3, HAP4, PCK1, UBP11, BAS1, TPO1, SSA2, YLR108C, AHP1, YPS3, IFH1, UCC1, ECM22, HXT2, SOK2, GID8, GAT2, HAS1, TDA1, YNL234W, SUN4, AQR1,
BOP3, PHO91, GRE2, PFK27, RRT8, STD1, ETT1, RPL3, PAC1, CIR2, PDR12, SKS1, YBL029C-A, NTH2, QDR3, TIP1, UBC4, CMC4

Northern blot - wt vs TF mutant (indirect evidence; Liu 1999, PMID 10490611). Strain PSY142. Condition: rho0 cells cultivated in YP medium with 2% raffinose. Genes positively regulated (5):
CIT2, ACO1, IDH1, CIT1, IDH2

lacZ - wt vs TF mutant (indirect evidence; Liu 1999, PMID 10490611). Strain PSY142. Condition: rho0 cells cultivated in YP medium with 2% raffinose. Genes positively regulated (1):
CIT1

lacZ - wt vs TF mutant (indirect evidence; Liu 1999, PMID 10490611). Strain PSY142. Condition: rho0 cells cultivated in YP medium with 5% glucose. Genes positively regulated (1):
CIT1

lacZ - wt vs TF mutant (indirect evidence; Liu 1999, PMID 10490611). Strain PSY142. Condition: rho+ cells cultivated in YP medium with 2% raffinose. Genes positively regulated (1):
CIT1

lacZ - wt vs TF mutant (indirect evidence; Liu 1999, PMID 10490611). Strain PSY142. Condition: rho+ cells cultivated in YP medium with 5% glucose. Genes positively regulated (1):
CIT1

lacZ - wt vs TF mutant (indirect evidence; Hallstrom 2000, PMID 10980204). Strain S288c. Condition: Minimal medium; mid-log phase. Genes positively regulated (2):
PDR5, PDR3

Microarray analysis - wt vs TF mutant (indirect evidence; Epstein 2001, PMID 11179416). Strain PSY142 (MATALFA leu2 lys2 ura3rho+). Condition: Mitochondrial dysfunction; rho0 petites grown in YP raffinose (2%) medium to exponential phase. Genes negatively regulated (4):
AGP1, PDR15, GAP1, RGS2

Northern blot - wt vs TF mutant (indirect evidence; Hagerman 2002, PMID 12393187). Strain Rtg1wt (ALFA ura3 leu2 lys2). Condition: Early log phase cells treated with YN medium supplemented with 1 mM oleate for 2 h. Genes positively regulated (1):
COQ5

lacZ - wt vs TF mutant (indirect evidence; Hagerman 2002, PMID 12393187). Strain Rtg1wt (ALFA ura3 leu2 lys2). Condition: Cells expressing pCOQ5-lacZ grown in YN medium supplemented with 1 mM oleate for 18 h. Genes positively regulated (1):
COQ5

Northern blot - wt vs TF mutant (indirect evidence; Guaragnella 2003, PMID 12966084). Strain S288c. Condition: YPRaffinose medium. Genes positively regulated (2):
CIT2, DIP5

lacZ - wt vs TF mutant (indirect evidence; Guaragnella 2003, PMID 12966084). Strain S288c. Condition: YPRaffinose medium. Genes positively regulated (1):
ATO3

Western blot - wt vs TF mutant (indirect evidence; Chen 2005, PMID 15692048). Strain S288C. Condition: glucose medium. Genes positively regulated (1):
ACO1

Western blot - wt vs TF mutant (indirect evidence; Chen 2007, PMID 17698960). Strain S288c. Condition: YPD medium; mid-log phase. Genes positively regulated (1):
ACO1

GFP - wt vs TF mutant (indirect evidence; Neklesa 2009, PMID 19521502). Strain BY4743. Condition: 15 hour growth in YPD medium containing 20 ng/mL of rapamycin. Genes negatively regulated (1):
DAL80

Northern blot - wt vs TF mutant (indirect evidence; Pastor 2009, PMID 19720830). Strain S288c. Condition: Osmotic stress; Exponential phase cells cultivated in YPD growth medium supplemented with 0.4 M NaCl. Genes positively regulated (2):
COX6, CIT1

Northern blot - wt vs TF mutant (indirect evidence; Pastor 2009, PMID 19720830). Strain S288c. Condition: Osmotic stress; Exponential phase cells cultivated in YPD growth medium supplemented with 0.4 M NaCl. Genes negatively regulated (1):
SDH2

lacZ - wt vs TF mutant (indirect evidence; Chen 2010, PMID 20162531). Strain BY4742. Condition: CIT2-lacZ reporter gene was transformed into a wt vs isogenic bHLH knock-out RO+ strains (DELTArtg1 with mitochondrial DNA). CIT2-lacZ expression was assayed from cultures grown in the absence (I-C-) or presence of inositol and choline (I+C+) containing either low-phosphate (Pi low) or high-phosphate (Pi high). Genes positively regulated (1):
CIT2

RT-PCR - wt vs TF mutant (indirect evidence; Chen 2010, PMID 20162531). Strain BY4742. Condition: CIT2-lacZ reporter gene was transformed into a wt vs isogenic bHLH knock-out RO+ strains (DELTArtg1 with mitochondrial DNA). CIT2-lacZ expression was assayed from cultures grown in the absence (I-C-) or presence of inositol and choline (I+C+) containing either low-phosphate (Pi low) or high-phosphate (Pi high). Genes positively regulated (1):
CIT2

lacZ - wt vs TF mutant (indirect evidence; Chen 2010, PMID 20162531). Strain BY4742. Condition: RTG3-cat reporter gene was transformed into a wt vs isogenic bHLH knock-out RO+ strains (DELTArtg1 with mitochondrial DNA). CIT2-lacZ expression was assayed from cultures grown in the absence (I-C-) or presence of inositol and choline (I+C+) containing either low-phosphate (Pi low) or high-phosphate (Pi high). The I-C- medium contained 10 microM inositol to allow for growth of this inositol auxotrophs. Genes negatively regulated (1):
RTG3

lacZ - wt vs TF mutant (indirect evidence; Chavel 2010, PMID 20333241). Strain SIGMA1278b. Condition: FUS1-lacZ expression in wt vs DELTArtg1 was monitored in the indicated strains in mid-log phase grown in YEPD medium. Genes positively regulated (1):
FUS1

lacZ - wt vs TF mutant (indirect evidence; Shetty 2010, PMID 20935143). Strain S288c. Condition: Without Inositol and Choline high phosphate. Genes positively regulated (1):
INO1

lacZ - wt vs TF mutant (indirect evidence; Shetty 2010, PMID 20935143). Strain S288c. Condition: Without Inositol and Choline low phosphate. Genes positively regulated (1):
INO1

Western blot - wt vs TF mutant (indirect evidence; Lin 2011, PMID 21841001). Strain S288c. Condition: YPGal medium; mid-log phase. Genes positively regulated (4):
CIT2, ACO1, IDH1, IDH2

Northern blot - wt vs TF mutant (indirect evidence; Ruiz-Roig 2012, PMID 22956768). Strain S288c. Condition: NaCl (osmotic stress). Genes positively regulated (1):
PYC1

RT-PCR - wt vs TF mutant (indirect evidence; Johnson 2014, PMID 24603354). Strain S288c. Condition: conditions of low nitrogen coupled with glucose limitation SLALD media. Genes positively regulated (1):
SKS1

Northern blot - wt vs TF mutant (indirect evidence; Scherz 2014, PMID 25009170). Strain S288c. Condition: DELTArgt1 grown for 96 hr in square 120-mm · 120-mm Petri dishes in Synthetic complete (SC) media and amino acids: adenine sulfate 20 mg/liter; uracil 38 mg/liter; Lhistidine 38 mg/liter; L-arginine 38 mg/liter; L-tryptophan 38 mg/liter; L-methoinine 38 mg/liter; L-tyrosine 15 mg/liter; L-leucine 57 mg/liter;L-isoleucine 57 mg/liter; L-lysine 57 mg/liter; L-phenylalanine 48 mg/liter; L-valine 57 mg. Genes positively regulated (1):
FLO11

RT-PCR - wt vs TF mutant (indirect evidence; Galdieri 2016, PMID 26787838). Strain S288c. Condition: Cells were grown at 28.C in YEP medium (1% yeast extract, 2% Bacto peptone) containing 5% glucose. Genes positively regulated (13):
QCR7, RPO41, HAP4, MTF1, IDH1, CIT1, RTG1, CYT1, LSC1, COX1, COX2, COX3, COR1

Western blot - wt vs TF mutant (indirect evidence; Podholová 2016, PMID 26992228). Strain S288c. Condition: strains occurring in alkali phase, Lower and upper regions cells separated from 14-day-old giant colonies. Genes positively regulated (1):
ADY2

Western blot - wt vs TF mutant (indirect evidence; Podholová 2016, PMID 26992228). Strain S288c. Condition: Quantification of Ato2p-GFP in DELTArtg1 vs DELTArtg1DELTAmks1 strains occurring in alkali phase,  Lower and upper region cells separated from 14-day-old giant colonies. Genes positively regulated (1):
ATO2

RT-PCR - wt vs TF mutant (indirect evidence; Kingsbury 2016, PMID 27427385). Strain S288c. Condition: cells with IDP1R148H (analogous to human Idh1R132) with strong GAL1 promoter, grown in Synthetic Complete Galactose 24h of incubation, show the same effect when compared to WT (S288c) cells. Genes positively regulated (1):
CIT2

RT-PCR - wt vs TF mutant (indirect evidence; Kingsbury 2016, PMID 27427385). Strain S288c. Condition: cells with IDP1R148H (analogous to human Idh1R132) with strong GAL1 promoter, grown in Synthetic Complete Galactose 6 and 24h of incubation, show the same effect when compared to WT (S288c) cells. Genes positively regulated (1):
ACO1

RT-PCR - wt vs TF mutant (indirect evidence; Manzanares-Estreder 2017, PMID 28321934). Strain BY4741. Condition: YPD medium + 0.4NaCl 30min. Genes positively regulated (1):
PEX3

RT-PCR - wt vs TF mutant (indirect evidence; Dey 2018, PMID 30185617). Strain BY4741. Condition: DELTArtg1 vs DELTArtg1+overIndirect of RTG1 gene: strains cultured in YNBD Glutamate- or YNBD Glutamate+ media. Genes positively regulated (1):
CIT2

RT-PCR - wt vs TF mutant (indirect evidence; Romero 2019, PMID 31394264). Strain BY4741. Condition: 30.C in SC  (+Fe) and SC with 100 microM BPS (-Fe) for 9 hours. Genes positively regulated (4):
CIT2, DLD3, ACO1, IDH1

lacZ - wt vs TF mutant (indirect evidence; Hijazi 2020, PMID 32005698). Strain BY4742/BY4741. Condition: SC medium. Genes positively regulated (1):
CIT2

lacZ - wt vs TF mutant (indirect evidence; Hijazi 2020, PMID 32005698). Strain BY4742/BY4741. Condition: SC medium + 0.5 microg/mL tunicamycin for 5 h. Genes positively regulated (1):
CIT2

lacZ - wt vs TF mutant (indirect evidence; Hijazi 2020, PMID 32005698). Strain BY4742/BY4741. Condition: SC medium  + 1 mM DTT for 5 h. Genes positively regulated (1):
CIT2

lacZ - wt vs TF mutant (indirect evidence; Hijazi 2020, PMID 32005698). Strain BY4742/BY4741. Condition: SC medium + 200 nM rapamycin for 5 h. Genes positively regulated (1):
CIT2

Western blot - wt vs TF mutant (indirect evidence; Hijazi 2020, PMID 32005698). Strain BY4742/BY4741. Condition: SC medium + 0.5 microg/mL tunicamycin for 5 h. Genes positively regulated (1):
COX2

Western blot - wt vs TF mutant (indirect evidence; Guaragnella 2021, PMID 34060034). Strain W303-1B. Condition: YPR medium: 1% Yeast extract (DIFCO), 2% Bacto Peptone (DIFCO), 2% raffinose. Genes positively regulated (1):
CIT2

Northern blot - wt vs TF mutant (indirect evidence; Chelstowska 1995, PMID 7629125). Strain COP161U7. Condition: YP raffinose medium. Genes positively regulated (1):
PEX11

lacZ - wt vs TF mutant (indirect evidence; Ozcan 1996, PMID 8816466). Strain S288c. Condition: 5% glycerol 0.5% galactose. Genes negatively regulated (2):
HXT4, HXT2

Microarray analysis - WT vs TF Deletion (indirect evidence; Epstein 2001, PMID 11179416). Strain PSY142. Condition: Grown at 30°C in YP (1% yeast extract, 2% bacto peptone, Difco, Detroit, MI) 2% raffinose medium. Genes negatively regulated (87):
SHM1, LEU2, BUD3, CIT2, YCR101C, YDL096C, IDP1, YDL062W, MRH1, SED1, DNF2, ALT2, YDR112W, SDH4, ASP1, YDR491C, YAT2, AGX1, BLM10, OLE1, LEU1, CCH1, YHB1, SDA1, BIO2,
QCR10, RPP1, BAT1, YHR214W, YHR214W-A, MCM10, YPS6, HXT9, PHO90, URA2, MEF2, ILV3, MIR1, DAN4, JEN1, OAC1, MDH1, DHR2, MAE1, SDH2, GRC3, ACO1, AFG2, INA1, PHO84,
YML122C, AIM33, PLB2, MER1, COX5A, CIT1, ABZ1, MVD1, AGA1, COS10, HPF1, NDJ1, IZH4, RIB2, CRC1, LEU9, IRC14, IDH2, SFG1, FUM1, PDH1, QCR2, YAR066W, YAR068W, YBL100C,
ATP1, SEF1, YBL055C, COR1, ECM13, FUI1, ACH1, YBL012C, FUR4, BAP2, RPG1, YJL114W

Microarray analysis - WT vs TF Deletion (indirect evidence; Epstein 2001, PMID 11179416). Strain PSY142. Condition: Grown at 30°C in YP (1% yeast extract, 2% bacto peptone, Difco, Detroit, MI) 2% raffinose medium. Genes positively regulated (57):
HAB1, SUL1, CHA1, TMA17, MRK1, NRG1, MET32, RGI1, HXT10, GSY1, IRC7, YGR035C, BTN2, ARN2, DFP4, RPL27A, PUT2, YHR140W, COX5B, PFK26, RGI2, MMF1, RPL39, RPS21B, MRP8,
PHD1, YKR075C, YPS1, TIS11, PUT1, FRE1, YLR225C, TMA10, CIS1, BDF1, ATG17, YML131W, MSC1, SPC2, ICY1, FET4, MEP2, SIS1, HMS1, GLO4, IRC23, RPS30B, MCH5, UIP4, PXA1,
SPO19, SPC29, CAR1, LEE1, CTR1, CUR1, GIP2

Microarray analysis - WT vs TF Deletion (indirect evidence; Reimand 2010, PMID 20385592). Strain BY4741; S288C; R1158. Condition: Standard YPD conditions Dataset ewxtracted from The Longhorn Array Database (LAD). Transcription factor gene deletion. Genes negatively regulated (68):
PHO5, MRPS9, MBA1, PHO89, PST2, YDR154C, YDR271C, PHM6, RPB7, MFA1, YDR543C, MIG3, SAP1, STE2, ATG18, SUA5, AGA2, UGA1, PEX8, FHN1, PUT2, CPR2, SPL2, SMN1, PHO12,
IMD2, COA1, IRC24, TIM17, PHO86, LSB6, NOP9, VPS55, TMH11, ACP1, YKL033W-A, DAL80, PTR2, SPE4, ARV1, TAL1, ATG33, GRX8, IMD3, CPR3, RCH1, YMR086C-A, PDL32, URA10, YMR315W,
YNL208W, YNL184C, AAH1, FPR1, AGA1, YNR071C, RPL18A, IZH4, YPQ1, IZH2, SEY1, SAS5, MCH5, PEP4, PHO11, YAR075W, NET1, YJL068C

Microarray analysis - WT vs TF Deletion (indirect evidence; Reimand 2010, PMID 20385592). Strain BY4741; S288C; R1158. Condition: Standard YPD conditions Dataset ewxtracted from The Longhorn Array Database (LAD). Transcription factor gene deletion. Genes positively regulated (76):
FES1, VID24, PEX34, RRT12, YCR049C, MSH3, YDL196W, PPH22, INH1, KNH1, RAD61, DAD1, NRG1, SLU7, EKI1, STB3, SAS4, IPK1, YDR467C, PAC11, SPS2, YDR544C, URA3, SMB1, ACA1,
ALD5, RTR1, TMT1, MDJ1, SHY1, ZPR1, APL6, YHR217C, SUC2, ACO2, PIR5, TOR2, MDH1, MMO1, PHD1, SAP190, HSU1, HIF1, IZH3, MLO50, CRR1, LCB5, YOX1, EAR1, HSC82,
TRM732, SEC21, CBK1, FKH2, YDJ1, SIS1, ZNG1, FRE7, RTG1, INP54, GAL11, STI1, HIR2, WHI2, PTC5, MBF1, HSP82, GCR1, SWI1, SEC8, YPR195C, FLO1, PRX1, SLA1, SDH9,
KAR2

Systematic name: YOL067C
Product: Rtg1p
